Tetrahydrofolate interconversion in Escherichia coli (strain K12 / DH10B)

Class: One-carbon metabolism

Member: Bifunctional protein FolD, gene folD (ECDH10B_0485), UniProt B1XGC7, EC 1.5.1.5, 3.5.4.9
  (6R)-5,10-methylene-5,6,7,8-tetrahydrofolate + NADP(+) = (6R)-5,10-methenyltetrahydrofolate + NADPH [RHEA:22812]
  (6R)-5,10-methenyltetrahydrofolate + H2O = (6R)-10-formyltetrahydrofolate + H(+) [RHEA:23700]
  Function: Catalyzes the oxidation of 5,10-methylenetetrahydrofolate to 5,10-methenyltetrahydrofolate and then the hydrolysis of 5,10-methenyltetrahydrofolate to 10-formyltetrahydrofolate.
  Evidence for the pathway: by sequence model
Member: Serine hydroxymethyltransferase, gene glyA (ECDH10B_2718), UniProt B1XB26, EC 2.1.2.1
  (6R)-5,10-methylene-5,6,7,8-tetrahydrofolate + glycine + H2O = (6S)-5,6,7,8-tetrahydrofolate + L-serine [RHEA:15481]
  Cofactors: pyridoxal 5'-phosphate
  Location: Cytoplasm
  Evidence for the pathway: by sequence model
